Neuraminidase (gene NA, UniProt Q809U7, HMDBP14417)

Organism: Influenza A virus (A/Chicken/Hong Kong/715.5/01 (H5N1))
EC: 3.2.1.18
Specific function: Catalyzes the removal of terminal sialic acid residues from viral and cellular glycoconjugates. Cleaves off the terminal sialic acids on the glycosylated HA during virus budding to facilitate virus release. Additionally helps virus spread through the circulation by further removing sialic acids from the cell surface. These cleavages prevent self-aggregation and ensure the efficient spread of the progeny virus from cell to cell. Otherwise, infection would be limited to one round of replication. Described as a receptor-destroying enzyme because it cleaves a terminal sialic acid from the cellular receptors. May facilitate viral invasion of the upper airways by cleaving the sialic acid moieties on the mucin of the airway epithelial cells. Likely to plays a role in the budding process through its association with lipid rafts during intracellular transport. May additionally display a raft-association independent effect on budding. Plays a role in the determination of host range restriction on replication and virulence. Sialidase activity in late endosome/lysosome traffic seems to enhance virus replication.
Domains: Neur (PF00064)

Gene Ontology:
Biological process: carbohydrate metabolic process; viral budding from plasma membrane
Cellular component: integral to membrane; host cell plasma membrane; virion membrane
Molecular function: metal ion binding; exo-alpha-(2->3)-sialidase activity; exo-alpha-(2->6)-sialidase activity; exo-alpha-(2->8)-sialidase activity

References:
PMID 12077307